STAMBPL1 (STAM binding protein-like 1)
Signalling relations curated in SPIKE. Organism: Homo sapiens.

- Interacts with: TRIP13 (Y2H) [PMID 16189514]; SMAD7 [PMID 14728725]; SMAD2 [PMID 14728725]